YY1 (YY1 transcription factor)
Signalling relations curated in SPIKE. Organism: Homo sapiens.

Member of: BAP1-HAFC1-YY1 (complex); INO80 (complex)
Upstream: miR-29 inhibits (-) YY1 [Wang 2008, PMID 18977326]
Upstream: RB1 inhibits (-) YY1 by physical interaction [Petkova V 2001, PMID 11118439] [Hiromura 2003, PMID 12588874]
Upstream: NO inhibits (-) YY1 by physical interaction [Jeannin 2008, PMID 18495079]
Downstream: YY1 inhibits (-) FAS by transcription regulation [Jeannin 2008, PMID 18495079]
Downstream: YY1 regulates (effect not stated) RB1 by physical interaction [Petkova V 2001, PMID 11118439]
Interacts with: HCFC1 (IP) [PMID 20805357]; BCL6 (Y2H) [PMID 17145710]; RYBP (IP) [PMID 16189514]; SREBF1 (IP) [PMID 16713569]; NOTCH1 (IP) [PMID 12913000, 16713569]; HDAC2 [PMID 8917507]; ARRB1 (IP) [PMID 19879840]; CREB1 (IP) [PMID 16189514]; E2F2 (IP) [PMID 16189514]; FKBP3 (IP) [PMID 16189514]; HDAC3 (IP) [PMID 16189514]; BAP1 (IP) [PMID 20805357]; FKBP1A (IP) [PMID 16189514]; YAF2 (Y2H) [PMID 9016636]